Or6z3 (MGI:MGI:3031170)
GO-CAM causal activity model. Organism: Mus musculus.

Annotated activities:
- Or6z3 acts causally upstream of or within sensory perception of smell [sequence alignment: PMID 14611657]
- Or6z3 acts causally upstream of or within G protein-coupled receptor signaling pathway [sequence alignment: PMID 14611657]
- Or6z3 has olfactory receptor activity [sequence alignment: PMID 14611657]
Other statements:
- Or6z3 (located in membrane) [sequence alignment: PMID 14611657]